Scml2 (MGI:MGI:1340042)
Organism: Mus musculus
Type: Gene Ontology causal activity model

Annotated activities:
- Scml2 acts causally upstream of or within intracellular protein localization (ends in XY body) [PMID 25634095]
- Scml2 acts causally upstream of or within intracellular protein localization (input Usp7) [PMID 25634095]
- Scml2 acts causally upstream of or within apoptotic process (occurs in spermatocyte; happens during pachytene) [PMID 25634095]
- Scml2 has protein binding; input H2ax [PMID 25634095]
- Scml2 has protein binding; input Usp7 [PMID 25634095]
Other statements:
- Scml2 (located in XY body (part of spermatocyte; existence starts and ends during diplotene)) [PMID 25634095]
- Scml2 (located in XY body (part of spermatocyte; existence starts and ends during pachytene)) [PMID 25634095]
- Scml2 (located in chromatin (part of testis)) [PMID 25634095]
- Scml2 (located in nucleus (part of spermatocyte)) [PMID 25634095]
- Scml2 (located in nucleus (part of spermatogonium)) [PMID 25634095]